Reaction: (R)-2-haloacid halidohydrolase
KEGG reaction R07308

Equation
(R)-2-Haloacid + H2O <=> (S)-2-Hydroxyacid + Halide

Compounds
  H2O (C00001, H2O)
  Halide (C00462, HX)
  (R)-2-Haloacid (C15564, C2H2O2XR)
  (S)-2-Hydroxyacid (C15565, C2H3O3R)

Substrate-product pairs
  (R)-2-Haloacid / (S)-2-Hydroxyacid (RC01005)

Enzymes
  2-haloacid dehalogenase (configuration-inverting) (EC 3.8.1.10)
  (R)-2-haloacid dehalogenase (EC 3.8.1.9)

Cross-references
  RHEA: 22191
